EIF4G3 (Homo sapiens): relations recorded in PhosphoSitePlus

EIF4G3 has its phosphorylation controlled by CAMK1 [PMID 14507913, 22499768, 22514323, 22617229, 23186163, 23749302 and 9 more]; CAMK1G [PMID 14507913, 22499768, 22514323, 22617229, 23186163, 23749302 and 9 more]; PNCK [PMID 14507913, 22499768, 22514323, 22617229, 23186163, 23749302 and 9 more].